Model depicting the potential roles of Hrq1 in NER-based lesion processing
The RecQ4 Orthologue Hrq1 Is Critical for DNA Interstrand Cross-Link Repair and Genome Stability in Fission Yeast. Lynda M. Groocock, et al. Mol Cell Biol. 2012 Jan;32(2):276-287. PMC3255783, Fig 7

Model depicting the potential roles of Hrq1 in NER-based lesion processing. Cisplatin- and UV-induced intrastrand lesions are processed by one of two primary pathways. In PRR, Ubc13-dependent polyubiquitination of PCNA initiates either template switching at the lesion, which proceeds via HR, or translesion synthesis. Alternatively, global genome (GG) or transcription-coupled (TC) branches of NER excise the lesion and resynthesize the missing nucleotides across the resultant gap, processes that, in the absence of PRR, require the helicase activity of Hrq1. Interstrand lesions that cannot be bypassed by PRR are also repaired by an NER-dependent excision process, in a currently enigmatic repair pathway facilitated by Hrq1.

Candidate Homo sapiens genes, from OCR of the figure and alias matching: XPA, PCNA, REV1, MUS81
